PPP2R3C mutation
KEGG variant 55012v1, Homo sapiens
Type: Gain of function
Gene: PPP2R3C  serine/threonine-protein phosphatase 2A regulatory subunit B'' subunit gamma isoform 1

Variations:
- mutations; OmimVar: 615902

Networks:
- PI3K signaling (nt06530)

Diseases:
- Spermatogenic failure (H01282)

References:
- Cicek D et al. Broad-spectrum XX and XY gonadal dysgenesis in patients with a homozygous L193S variant in PPP2R3C. Eur J Endocrinol 186:65-72 (2021) doi:10.1530/EJE-21-0910
